Pathway: dUMP biosynthesis
Organism: Idiomarina loihiensis (strain ATCC BAA-735 / DSM 15497 / L2-TR)

Class: Pyrimidine metabolism

Sub-pathway: dUMP from dCTP (dUTP route)
Step 1 of 2: dCTP deaminase, gene dcd (IL0709), UniProt Q5R0F4, EC 3.5.4.13
  dCTP + H2O + H(+) = dUTP + NH4(+) [RHEA:22680]
  Function: Catalyzes the deamination of dCTP to dUTP.
  Evidence for the pathway: by sequence model
Step 2 of 2: Deoxyuridine 5'-triphosphate nucleotidohydrolase, gene dut (IL0238), UniProt Q5QZB6, EC 3.6.1.23
  dUTP + H2O = dUMP + diphosphate + H(+) [RHEA:10248]
  Cofactors: Mg(2+)
  Evidence for the pathway: by sequence model
